EC 1.15.1.2: superoxide reductase (BRENDA) (part 2 of 4)
Reaction: superoxide + reduced rubredoxin + 2 H+ = H2O2 + oxidized rubredoxin

Cofactors:
- structure of the neelaredoxin center, oxidized and reduced forms, overview; Pyrococcus furiosus [Pinto 2010]
- the active site consists of an unusual mononuclear iron center with an FeN4S1 coordination which catalyzes the one electron reduction of superoxide to form hydrogen peroxide. Presence of an additional rubredoxin-like desulforedoxin iron center, that functions as an electronic relay between cellular reductases and the iron active site for superoxide reduction; Desulfarculus baarsii [Bonnot 2011]
- the enzyme contains two iron sites: center I, similar to that of desulforedoxin, a small iron protein having a rubredoxin-like FeCys4 center, and center II, another type of iron site, which is named desulfoferrodoxin, Dfx, or rubredoxin. Structure of the FeCys4 center I, oxidized and reduced forms. overview; Desulfovibrio vulgaris, Megalodesulfovibrio gigas, Desulfovibrio desulfuricans [Pinto 2010]
- titration of Zn-rubredoxin with superoxide reductase, overview. NMR competition assay between desulforedoxin and rubredoxin for binding to SOR, overview; Megalodesulfovibrio gigas [Almeida 2013]
- cytochrome c (artificial electron carrier); Pyrococcus furiosus [Jenney 1999]
- desulforedoxin (endogenous, contains Zn2+, the protein is able to transfer electrons to superoxide reductase with a maximum kapp of 31/min at an ionic strength of 57 mM, the enzyme complex with superoxide reductase is not detected by chemical shift perturbation); Megalodesulfovibrio gigas [Almeida 2013]
- desulforedoxin (from Desufovibrio gigas, recombinantly expressed); Desulfovibrio vulgaris [Folgosa 2011]
- reduced rubredoxin; Archaeoglobus fulgidus, Desulfarculus baarsii, Methanothermobacter thermautotrophicus, Desulfovibrio desulfuricans, Megalodesulfovibrio gigas, Treponema pallidum, Thermotoga maritima, Treponema palladium, Pyrococcus furiosus, Nanoarchaeum equitans [Rodrigues 2007, Kovacs 2007, Pereira 2007, Brines 2007, Dey 2007, Mathe 2007, Rodrigues 2008]
- reduced rubredoxin (a potential Rd binding site is located in the vicinity of the solvent-exposed residues that are close to the iron centre); Pyrococcus furiosus [Pereira 2007]
- reduced rubredoxin (encoded by gene rub); Desulfovibrio vulgaris [Pereira 2007]
- reduced rubredoxin (rubredoxin is reduced by ferredoxin:NADP+ reductase from spinach and NADPH); Clostridium acetobutylicum [Riebe 2007]
- rubredoxin; Desulfarculus baarsii [Bonnot 2014]
- rubredoxin (assumed to be the phsiological electron carrier); Pyrococcus furiosus [Jenney 1999]
- rubredoxin (contains on-heme [Fe(His)4Cys] active sites. Enzymatic reduction of the enzyme iron sites with use of NADH:rubredoxin oxidoreductase and rubredoxin, both from Thermotoga maritima, rates of enzymatic reduction of the ferric center I and enzyme sites are measured); Treponema denticola [Caranto 2012]
- rubredoxin (endogenous rubredoxin, recombinantly expressed); Desulfovibrio vulgaris [Folgosa 2011]
- rubredoxin (endogenous. A monomeric, non-heme iron protein that contains a tetrahedral FeS4 metal center. The rubredoxin surface involved in the electron transfer complex with superoxide reductase comprises the solvent-exposed hydrophobic residues in the vicinity of its metal center, Cys9, Gly10, Cys42, Gly43, and Ala44. Kd of 0.003 mM at 59 mM ionic strength by NMR. Model structure of superoxide reductase-rubredoxin complex, overview); Megalodesulfovibrio gigas [Almeida 2013]
- rubredoxin (rubredoxins, small proteins with a [FeCys4] center known to be involved in electron transfer processes, are generally assumed to be the direct electron donors to SOR, based on the fact that the genes encoding rubredoxin and SOR lie in the same operon in some bacteria. Consistently, reduced rubredoxins are shown to reduce both 1Fe- and 2Fe-SORs, but physiological electron donors other than rubredoxins must exist because rubredoxins are missing in a large number of organisms that encode SORs); Giardia intestinalis [Testa 2011]

Metals and ions:
- SORs can be classified as 1Fe-SORs, or neelaredoxins, or as 2Fe-SORs, or desulfoferrodoxins, according to the number of metal centres; Ignicoccus hospitalis [Pinho 2010]
- binding of synthetic iron ligand complexes, overview; Desulfovibrio desulfuricans, Treponema palladium, Pyrococcus furiosus, Desulfarculus baarsii [Brines 2007]
- ionic strength dependence of superoxide-mediated rubredoxin oxidation; Megalodesulfovibrio gigas [Almeida 2013]
- metal content and protein quantification, overview; Desulfovibrio vulgaris [Folgosa 2011]
- no other metal-binding domain besides the non-heme [Fe(His)4Cys] sites; Treponema denticola [Caranto 2012]
- Ca2+ (at the dimer interface coordinated by eight oxygen atoms, Ser87, Thr89 from both monomers, and two water molecules); Desulfovibrio desulfuricans [Pereira 2007]
- Fe (2Fe-SOR contains iron center I and iron center II, function of iron center I as an electronic relay between a reductase enzyme and iron center II, overview. The active site consists of an unusual mononuclear iron center with an FeN4S1 coordination which catalyzes the one electron reduction of superoxide to form hydrogen peroxide. Presence of an additional rubredoxin-like desulforedoxin iron center, which functions as an electronic relay between cellular reductases and the iron active site for superoxide reduction); Desulfarculus baarsii [Bonnot 2011]
- Fe (the enzyme contains a catalytic nonheme iron centre coordinated by four histidine ligands and one cysteine ligand); Ignicoccus hospitalis [Pinho 2010]
- Fe2+ (1Fe SOR is a non-heme iron enzyme, iron binding and reaction mechanism, detailed overview); Pyrococcus furiosus [Dey 2007]
- Fe2+ (1Fe-SOR or neelaredoxin class of superoxide reductases); Nanoarchaeum equitans [Rodrigues 2008]
- Fe2+ (SOR is a small non-heme mononuclear iron protein, formation of high-valent iron-oxo species in superoxide reductase, analysis by resonance Raman spectroscopy, overview); Desulfarculus baarsii [Bonnot 2014]
- Fe2+ (Zn/Fe-superoxide reductase); Desulfovibrio vulgaris [Folgosa 2011]
- Fe2+ (a 1Fe-SOR, the iron centre is highly sensitive to photoreduction. The N-terminal loop of the protein, containing the characteristic EKHxP motif, reveals an unusually high flexibility regardless of the iron redox state. Each GiSOR monomer displays a solvent-exposed active site containing one Fe atom. The high solvent accessibility of the metal has been proposed to be important for the catalytic function of the enzyme, as it ensures easy access of superoxide anion to the active site and its prompt reduction to hydrogen peroxide. The Fe atom displays octahedral coordination geometry and is coordinated by residues located in loops connecting beta-strands: the imidazole rings of His19, His40, His46 and His102 in the equatorial plane, with the Cys99 S atom and one carboxylate O atom from Glu17 occupying the two axial positions); Giardia intestinalis [Sousa 2015]
- Fe2+ (a non-heme iron enzyme, catalytic Fe2+ binding residues are H25, H50, H56, C109, and H112, metal binding site structure, overview); Ignicoccus hospitalis [Horch 2014b]
- Fe2+ (a non-heme iron enzyme, isolation of coordinatively unsaturated, mononuclear five coordinate thiolate iron complexes, including [FeIII-(S2Me2N3(Pr,Pr))]+, [FeIII(S2Me2N3-(Et,Pr))]+, and [FeII(SMe2N4(tren))]+); Desulfarculus baarsii [Kovacs 2007]
- Fe2+ (a non-heme, iron-containing enzyme, in the catalytically active reduced state, SORs contain a high-spin FeII center ligated by four equatorial histidine units and one apical cysteinate residue trans to an open site. Additionally, a number of SORs also contain a second rubredoxin-like [Fe(SCys)4] center, complex formation, kinetics, and electrochemistry, overview); Desulfarculus baarsii [Brines 2007]
- Fe2+ (a nonheme iron-containing enzyme, 2Fe-SOR or desulfoferrodoxin class of superoxide reductases); Archaeoglobus fulgidus [Rodrigues 2007]
- Fe2+ (catalytic Fe2+ binding residues are H10, H35, H41, C97, and H100. With the exception of the class IV (methanoferrodoxins) and the atypical SORs, they all appear to contain one or two iron centers: the catalytic center plus the desulforedoxin-like and rubredoxin-like, Dx/Rb-like, center); Nanoarchaeum equitans [Sheng 2014]
- Fe2+ (catalytic Fe2+ binding residues are H14, H40, H46, C110, and H113. With the exception of the class IV (methanoferrodoxins) and the atypical SORs, they all appear to contain one or two iron centers: the catalytic center plus the desulforedoxin-like and rubredoxin-like, Dx/Rb-like, center); Archaeoglobus fulgidus [Sheng 2014]
- Fe2+ (catalytic Fe2+ binding residues are H16, H41, H47, C111, and H114. With the exception of the class IV (methanoferrodoxins) and the atypical SORs, they all appear to contain one or two iron centers: the catalytic center plus the desulforedoxin-like and rubredoxin-like, Dx/Rb-like, center); Pyrococcus furiosus, Archaeoglobus fulgidus [Sheng 2014]
- Fe2+ (catalytic Fe2+ binding residues are H17, H45, H51, C115, and H118. With the exception of the class IV (methanoferrodoxins) and the atypical SORs, they all appear to contain one or two iron centers: the catalytic center plus the desulforedoxin-like and rubredoxin-like, Dx/Rb-like, center); Dosidicus gigas, Thermotoga maritima [Sheng 2014]
- Fe2+ (catalytic Fe2+ binding residues are H25, H50, H56, C109, and H112. With the exception of the class IV (methanoferrodoxins) and the atypical SORs, they all appear to contain one or two iron centers: the catalytic center plus the desulforedoxin-like and rubredoxin-like, Dx/Rb-like, center); Ignicoccus hospitalis [Sheng 2014]
- Fe2+ (catalytic Fe2+ binding residues are H25, H50, H56, C111, and H114. With the exception of the class IV (methanoferrodoxins) and the atypical SORs, they all appear to contain one or two iron centers: the catalytic center plus the desulforedoxin-like and rubredoxin-like, Dx/Rb-like, center); Pyrococcus horikoshii [Sheng 2014]
- Fe2+ (catalytic Fe2+ binding residues are H49, H69, H74, C115, and H118. With the exception of the class IV (methanoferrodoxins) and the atypical SORs, they all appear to contain one or two iron centers: the catalytic center plus the desulforedoxin-like and rubredoxin-like, Dx/Rb-like, center); Desulfovibrio desulfuricans, Desulfovibrio vulgaris, Desulfarculus baarsii [Sheng 2014]
- Fe2+ (catalytic Fe2+ binding residues are H50, H70, H76, C119, and H122. With the exception of the class IV (methanoferrodoxins) and the atypical SORs, they all appear to contain one or two iron centers: the catalytic center plus the desulforedoxin-like and rubredoxin-like, Dx/Rb-like, center); Treponema pallidum [Sheng 2014]
- Fe2+ (complex formation, kinetics, and electrochemistry, overview); Desulfovibrio desulfuricans, Treponema palladium, Pyrococcus furiosus [Brines 2007]
- Fe2+ (non-heme [Fe(His)4Cys] active sites); Treponema denticola [Caranto 2012]
- Fe2+ (one Fe per monomer, consistent with full occupancy of the metal center in the active site of the enzyme); Giardia intestinalis [Testa 2011]
- Fe2+ (the active site consists of an unusual non-heme Fe2+ center in a [His4 Cys1] square pyramidal pentacoordination); Desulfarculus baarsii [Mathe 2007]
- Fe2+ (the class I enzyme contains two iron-centers, binding structure, overview); Methanothermobacter thermautotrophicus, Desulfarculus baarsii, Desulfovibrio vulgaris [Pereira 2007]
- Fe2+ (the class I enzyme contains two iron-centers, i.e. two iron atoms per subunit, binding structure, overview); Desulfovibrio desulfuricans [Pereira 2007]
- Fe2+ (the class I enzyme contains two iron-centers, while the class II enzyme contains one iron-center, binding structure, overview); Archaeoglobus fulgidus [Pereira 2007]
- Fe2+ (the class II enzyme contains one iron-center, binding structure, overview); Megalodesulfovibrio gigas, Thermotoga maritima [Pereira 2007]
- Fe2+ (the class II enzyme contains one iron-center, iron ligands Glu14, His47 and His114 in addition to adjacent residues Trp11, Ile39, Pro40, Pro42, Thr44 and Ile113, binding structure, overview); Pyrococcus furiosus [Pereira 2007]
- Fe2+ (the class II enzyme has a single redox catalytic center consisting of an Fe atom bound to four nitrogen atoms from histidine side chains in the equatorial plane and to one cysteine sulfur in the axial plane); Megalodesulfovibrio gigas [Almeida 2013]
- Fe2+ (the class III enzyme contains one iron-center, a homodimer containing a sole iron site per monomer, binding structure, overview); Treponema pallidum [Pereira 2007]
- Fe2+ (two-iron superoxide reductase with a ferrous active site); Desulfovibrio vulgaris [Huang 2007]
- Fe2+/Fe3+; Desulfarculus baarsii, Pyrococcus furiosus, Archaeoglobus fulgidus, Treponema pallidum [Lombard 2001, Rusnak 2002, Niviere 2002]
- Fe2+/Fe3+ (0.5 iron atoms/mol subunit); Pyrococcus furiosus [Jenney 1999]
- Fe2+/Fe3+ (0.67 iron atoms/subunit, iron atom exists as a mononuclear center in a mixture of high spin ferrous and ferric oxidation states); Treponema pallidum [Jovanovic 2000]
- Fe2+/Fe3+ (1.97 iron atoms/subunit, enzyme contains two Fe-centers: center I contains a mononuclear ferric iron coordinated by four cysteines in distorted rubredoxin-type center, center II has a ferrous iron with square pyramidal coordination to four nitrogens from histidines as equatorial ligands and one sulfur from a cysteine as the axial ligand, the reduced form of center II can transfer 1 electron to superoxid anion very efficiently); Desulfarculus baarsii [Lombard 2000]
- Fe2+/Fe3+ (center I is missing); Treponema pallidum [Niviere 2002]
- Fe2+/Fe3+ (each subunit contains a single mononuclear non-heme iron center); Pyrococcus furiosus [Yeh 2000]
- Fe2+/Fe3+ (enzyme contains 1 iron atom/monomer); Archaeoglobus fulgidus [Abreu 2000]
- Fe2+/Fe3+ (in the oxidized state, the mononuclear ferric active site has a octahedral coordination with four equatorial histidyl ligands and axial cysteinate and monodentate glutamate ligands, in the reduced state the ferrous site has a square-pyramidal coordination geometry in frozen solution with four equatorial histidines and one axial cysteine); Pyrococcus furiosus [Clay 2002a]
- Iron; Desulfovibrio vulgaris [Emerson 2003]
- Iron (0.8 atoms per subunit for wild-type, mutant E12V, 1.2 atoms per subunit, mutant E12Q, 0.9 atoms per subunit); Archaeoglobus fulgidus [Rodrigues 2006]
- Iron (1Fe-SOR and 2Fe-SOR, an iron ion is bound at the catalytic site to four histidines and a cysteine that, in its reduced form, reacts with superoxide anion with a diffusion-limited second order rate constant, metal site structure and mechanism, overview); Archaeoglobus fulgidus [Pinto 2010]
- Iron (1Fe-SOR, an iron ion is bound at the catalytic site to four histidines and a cysteine that, in its reduced form, reacts with superoxide anion with a diffusion-limited second order rate constant, metal site structure and mechanism, overview); Treponema pallidum, Thermotoga maritima, Pyrococcus horikoshii [Pinto 2010]
- Iron (1Fe-SOR, an iron ion is bound at the catalytic site to four histidines and a cysteine that, in its reduced form, reacts with superoxide anion with a diffusion-limited second order rate constant. The electrostatic surface close to center II has a positive character, mainly due to the metal ion and to residue Lys 15 of 1Fe-SOR, metal site structure and mechanism, overview); Pyrococcus furiosus [Pinto 2010]
- Iron (2.3 atoms per subunit); Archaeoglobus fulgidus [Rodrigues 2007]
- Iron (2Fe-SOR, an iron ion is bound at the catalytic site to four histidines and a cysteine that, in its reduced form, reacts with superoxide anion with a diffusion-limited second order rate constant, metal site structure and mechanism, overview); Desulfarculus baarsii, Desulfovibrio desulfuricans [Pinto 2010]
- Iron (EPR analysis of wild-type and mutant E48A. Rapid treatment with H2O2 results in the stabilization of a side-on high spin Fe3+-(eta2-OO) peroxo species. Comparison between Treponema pallidum and Desulfoarctus baarsii enzyme); Desulfarculus baarsii [Mathe 2006]
- Iron (EPR analysis of wild-type and mutant E48A. Rapid treatment with H2O2 results in the stabilization of a side-on high spin Fe3+-(eta2-OO) peroxo species. Comparison between Treponema pallidum and Desulfoarctus baarsii enzyme. Above pH 8.5, the iron centre of Treponema pallidum becomes unstable and no spectra can be obtained); Treponema pallidum [Mathe 2006]
- Iron (Fe(His)4(cys) active centre); Treponema pallidum [Santos-Silva 2006]
- Iron (an iron ion is bound at the catalytic site to four histidines and a cysteine that, in its reduced form, reacts with superoxide anion with a diffusion-limited second order rate constant, metal site structure and mechanism, overview); Desulfovibrio vulgaris, Megalodesulfovibrio gigas, Nanoarchaeum equitans [Pinto 2010]
- Iron (investigation on reactivity of the SORferrocyanide complex with O2 radical by pulse and gamma-ray radiolysis, infrared, and UV-visible spectroscopies. A one-electron redox chemistry is carried out by the ferrocyanide moiety of the complex, whereas the SOR iron site remains in the reduced state. The toxic H2O2 species is no longer the reaction product); Desulfarculus baarsii [Molina-Heredia 2006]
- Iron (non-heme iron in square-pyramidal [His4Cys] coordination. At basic pH a high-spin Fe3+-OH species is formed at the active site, which upon protonation results in a water molecule in the active site); Desulfarculus baarsii [Mathe 2005]
- Iron (the enzyme contains a [Fe(NHis)4(SCys)] site as the catalytic center and an [4Fe–4S] cluster as second prosthetic group that is probably involved in electron transfer to the catalytic center); Methanosarcina mazei [Krätzer 2011]
- Iron (the redox-linked changes of the enzyme, as monitored by IR difference spectroscopy, indicate the reversible dissociation of glutamate E23 from the active site iron upon reductive activation, thereby enabling substrate binding and transformation); Ignicoccus hospitalis [Horch 2014a]
- Iron contains 0.95 atoms of Fe per monomer; Ignicoccus hospitalis [Pinto 2015]
- Iron resonance Raman characterization of the mononuclear iron active-site; Pyrococcus furiosus [Clay 2002b]
- Zn2+ (Zn/Fe-superoxide reductase); Desulfovibrio vulgaris [Folgosa 2011]
- Zn2+ (approx. 0.25 atoms/subunit); Treponema pallidum [Jovanovic 2000]

Inhibitors (-):
- acetate; Desulfarculus baarsii, Desulfovibrio desulfuricans, Pyrococcus furiosus, Treponema palladium [Brines 2007]
- azide; Desulfovibrio vulgaris, Desulfarculus baarsii, Desulfovibrio desulfuricans, Pyrococcus furiosus, Treponema palladium [Huang 2007, Brines 2007]
- cyanide; Desulfarculus baarsii, Desulfovibrio desulfuricans, Pyrococcus furiosus, Treponema palladium [Brines 2007]
- fluoride; Desulfovibrio vulgaris [Huang 2007]
- formate; Desulfovibrio vulgaris [Huang 2007]
- phosphate; Desulfovibrio vulgaris [Huang 2007]
- Zn-substituted rubredoxin (generation of Zn-substituted rubredoxin, which is diamagnetic and redox inactive, titration of Zn-rubredoxin with superoxide reductase, overview); Megalodesulfovibrio gigas [Almeida 2013]

IC50:
- 0.0004 mM for Zn-substituted rubredoxin (pH 7.6, temperature not specified in the publication); Megalodesulfovibrio gigas [Almeida 2013]

KM:
- detailed kinetic analysis and comparison of mechanism with 1Fe-SOR isoform neelaredoxin. UV/Vis and EPR-spectral analysis; Archaeoglobus fulgidus [Rodrigues 2007]
- enzyme redox potentials, and stopped-flow kinetics of the reduction of superoxide reductase-Zn(II)-Fe(III) and superoxide reductase-Fe(III)-Fe(III), overview. Smaller reaction rate constants are observed for the superoxide reductase-Fe(III)-Fe(III) and oxidized superoxide reductase-Zn(II)-Fe(III) forms, in both cases centre II has to be reduced prior to the reaction with superoxide radical, leading to a slower initial reaction rate; Desulfovibrio vulgaris [Folgosa 2011]
- kinetic analysis, binding parameters, and electrochemic parameters of the enzyme and Fe2+ complexes, overview; Pyrococcus furiosus [Dey 2007]
- kinetic analysis, e.g. kinetics of the formation of the first reaction intermediate T1 adjusted with a biexponential model, overview; Desulfarculus baarsii [Bonnot 2010]
- kinetics, resonance Raman spectroscopy; Desulfarculus baarsii [Mathe 2007]
- rapid kinetics measurements and pH-dependence, stopped-flow kinetics of electron transfer between rubredoxin and desulfoferrodoxin, overview; Archaeoglobus fulgidus [Rodrigues 2007]
- solvent deuterium isotope effects, stopped-flow kinetics of wild-type and mutant enzymes at different pH in different buffer systems, overview; Desulfovibrio vulgaris [Huang 2007]
- steady-state kinetics; Megalodesulfovibrio gigas [Pinto 2010]
- steady-state kinetics, overview; Megalodesulfovibrio gigas [Almeida 2013]
- stopped-flow kinetic analysis, overview; Desulfarculus baarsii [Bonnot 2011]
- the reaction with superoxide proceeds via formation of an intermediate with a second-order rate constant; Nanoarchaeum equitans [Rodrigues 2008]

kcat:
- analysis of reaction mechanism using synthetic construct [Fe(II)(SMe2N4(tren))]+ and a single peroxide intermediate, [Fe(III)(SMe2N4(tren))(OOH)]+; synthetic construct [Theisen 2005]

Specific activity:
- 60.0 U/mg, 1 U is the amount of enzyme necessary to inhibit 50% of the reduction of cytochrome c by the xanthine/xanthine oxidase system, superoxid dismutase activity of native enzyme; Archaeoglobus fulgidus [Abreu 2000]

Function:
- SORs can be classified as 1Fe-SORs, or neelaredoxins, or as 2Fe-SORs, or desulfoferrodoxins, according to the number of metal centres. Both share a common active site in which the reduction of superoxide anion occurs. This site is composed of a pentacoordinated iron with four equatorial histidine imidazoles and one axial cysteine sulfur in a square-pyramidal geometry [Fe(Cys)(His)4]; Ignicoccus hospitalis [Pinho 2010]
- Superoxide reductases form a group of non-heme iron enzymes that supply one electron during substrate reduction. In the ferrous state, the active site iron is coordinated by four equatorial histidines and an axial cysteinate, forming a square pyramidal geometry with a vacant site for substrate binding. In the octahedral ferric state, coordination of the active site is not uniform: during turnover, the sixth coordination site is supposedly occupied by dioxygen species in different protonation and oxidation states. In contrast, the ferric resting state comprises an additional glutamate as a ligand in most, but not all, cases. Metal binding site and active site structure analysis, overview; Ignicoccus hospitalis [Horch 2014b]
- activity remains essentially unchanged with change in the growth condition (maltose + peptides, maltose, maltose + peptides + sulfur S(0), maltose + sulfur S(0), peptides + sulfur S(0)); Pyrococcus furiosus [Adams 2001]
- direct electron transfer measurements, in the presence of superoxide anion, overview; Desulfovibrio vulgaris [Folgosa 2011]
- iron reduction does not lead to dissociation of glutamate from the catalytic metal or other structural changes, but the glutamate ligand undergoes X-ray-induced chemical changes, revealing high sensitivity of the GiSOR active site to X-ray radiation damage, enzyme structure modeling and structure comparisons; Giardia intestinalis [Sousa 2015]
- key catalytic residue is E23, catalytic Fe2+ binding residues are H25, H50, H56, C109, and H112; Ignicoccus hospitalis [Sheng 2014]
- key catalytic residue is K9, catalytic Fe2+ binding residues are H10, H35, H41, C97, and H100; Nanoarchaeum equitans [Sheng 2014]
- key catalytic residues are E12 and K13, catalytic Fe2+ binding residues are H14, H40, H46, C110, and H113; Archaeoglobus fulgidus [Sheng 2014]
- key catalytic residues are E14 and K15, catalytic Fe2+ binding residues are H16, H41, H47, C111, and H114; Pyrococcus furiosus, Archaeoglobus fulgidus [Sheng 2014]
- key catalytic residues are E15 and K16, catalytic Fe2+ binding residues are H17, H45, H51, C115, and H118; Dosidicus gigas, Thermotoga maritima [Sheng 2014]
- key catalytic residues are E23, K24, H25, H50, H56, C111, and H114; Pyrococcus horikoshii [Sheng 2014]
- key catalytic residues are E47 and K48, catalytic Fe2+ binding residues are H49, H69, H74, C115, and H118; Desulfovibrio desulfuricans, Desulfovibrio vulgaris, Desulfarculus baarsii [Sheng 2014]
- key catalytic residues are E48, K40, H50, H70, H76, C119, and H122; Treponema pallidum [Sheng 2014]
- model structure of SOR-rubredoxin complex, docking simulations, overview; Megalodesulfovibrio gigas [Almeida 2013]
- pH dependent ligand exchange in the final intermediate, overview; Giardia intestinalis [Testa 2011]
- the SOR active site is located at the surface of the protein and consists of a mononuclear iron center, named center II, pentacoordinated in its ferrous state by four nitrogen atoms from histidine residues in an equatorial plane and one sulfur atom from a cysteine residue in an axial position. It displays a high redox potential. The lack of iron center I in the C13S SOR mutant does not significantly affect the folding of iron center II and its reactivity with superoxide; Desulfarculus baarsii [Bonnot 2011]
- the enzyme contains non-heme [Fe(His)4Cys] active sites, homology structural modeling using the Tp SOR structure, PDB ID 1Y07, as template, overview; Treponema denticola [Caranto 2012]
- the enzyme is used as an unprecedented model to study the mechanisms of O2 activation and of the formation of high-valent iron-oxo species in metalloenzymes. Formation of high-valent iron-oxo species in superoxide reductase, analysis by resonance Raman spectroscopy, overview; Desulfarculus baarsii [Bonnot 2014]

References:
[Jenney 1999] Jenney, F.E., Jr.; Verhagen, M.F.J.M.; Cui, X.; Adams, M.W.W. Anaerobic microbes: oxygen detoxification without superoxide dismutase (1999), Science, 286, 306-309.
[Jovanovic 2000] Jovanovic, T.; Ascenso, C.; Hazlett, K.R.O.; Sikkink, R.; Krebs, C.; Litwiller, R.; Benson, L.M.; Moura, I.; Moura, J.J.G.; Radolf, J.D.; Huynh, B.H.; Naylor, S.; Rusnak, F. Neelaredoxin, an iron-binding protein from the syphilis spirochete, Treponema pallidum, is a superoxide reductase (2000), J. Biol. Chem., 275, 28439-28448.
[Lombard 2000] Lombard, M.; Fontecave, M.; Touati, D.; Niviere, V. Reaction of the desulfoferrodoxin from Desulfoarculus baarsii with superoxide anion. Evidence for a superoxide reductase activity (2000), J. Biol. Chem., 275, 115-121.
[Abreu 2000] Abreu, I.A.; Saraiva, L.M.; Carita, J.; Huber, H.; Stetter, K.O.; Cabelli, D.; Teixeira, M. Oxygen detoxification in the strict anaerobic archaeon Archaeoglobus fulgidus: superoxide scavenging by Neelaredoxin (2000), Mol. Microbiol., 38, 322-334.
[Yeh 2000] Yeh, A.P.; Hu, Y.; Jenney, F.E., Jr.; Adams, M.W.W.; Rees, D.C. Structures of the superoxide reductase from Pyrococcus furiosus in the oxidized and reduced states (2000), Biochemistry, 39, 2499-2508.
[Lombard 2001] Lombard, M.; Houee-Levin, C.; Touati, D.; Fontecave, M.; Niviere, V. Superoxide reductase from Desulfoarculus baarsii: reaction mechanism and role of glutamate 47 and lysine 48 in catalysis (2001), Biochemistry, 40, 5032-5040.
[Clay 2002a] Clay, M.D.; Jenney, F.E., Jr.; Hagedoorn, P.L.; George, G.N.; Adams, M.W.W.; Johnson, M.K. Spectroscopic studies of Pyrococcus furiosus superoxide reductase: implications for active-site structures and the catalytic mechanism (2002), J. Am. Chem. Soc., 124, 788-805.
[Rusnak 2002] Rusnak, F.; Ascenso, C.; Moura, I.; Moura, J.J.G. Superoxide reductase activities of neelaredoxin and desulfoferrodoxin metalloproteins (2002), Methods Enzymol., 349, 243-258.
[Niviere 2002] Niviere, V.; Lombard, M. Superoxide reductase from Desulfoarculus baarsii (2002), Methods Enzymol., 349, 123-129.
[Emerson 2003] Emerson, J.P.; Cabelli, D.E.; Kurtz, D.M., Jr. An engineered two-iron superoxide reductase lacking the [Fe(SCys)4] site retains its catalytic properties in vitro and in vivo (2003), Proc. Natl. Acad. Sci. USA, 100, 3802-3807.
[Rodrigues 2006] Rodrigues, J.V.; Abreu, I.A.; Cabelli, D.; Teixeira, M. Superoxide reduction mechanism of Archaeoglobus fulgidus one-iron superoxide reductase (2006), Biochemistry, 45, 9266-9278.
[Mathe 2006] Mathe, C.; Niviere, V.; Houee-Levin, C.; Mattioli, T.A. Fe(3+)-eta(2)-peroxo species in superoxide reductase from Treponema pallidum. Comparison with Desulfoarculus baarsii (2006), Biophys. Chem., 119, 38-48.
[Theisen 2005] Theisen, R.M.; Kovacs, J.A. Role of protons in superoxide reduction by a superoxide reductase analogue (2005), Inorg. Chem., 44, 1169-1171.
[Mathe 2005] Mathe, C.; Niviere, V.; Mattioli, T.A. Fe3+-hydroxide ligation in the superoxide reductase from Desulfoarculus baarsii is associated with pH dependent spectral changes (2005), J. Am. Chem. Soc., 127, 16436-16441.
[Santos-Silva 2006] Santos-Silva, T.; Trincao, J.; Carvalho, A.L.; Bonifacio, C.; Auchere, F.; Raleiras, P.; Moura, I.; Moura, J.J.; Romao, M.J. The first crystal structure of class III superoxide reductase from Treponema pallidum (2006), J. Biol. Inorg. Chem., 11, 548-558.
[Rodrigues 2007] Rodrigues, J.V.; Saraiva, L.M.; Abreu, I.A.; Teixeira, M.; Cabelli, D.E. Superoxide reduction by Archaeoglobus fulgidus desulfoferrodoxin: comparison with neelaredoxin (2007), J. Biol. Inorg. Chem., 12, 248-256.
[Molina-Heredia 2006] Molina-Heredia, F.P.; Houee-Levin, C.; Berthomieu, C.; Touati, D.; Tremey, E.; Favaudon, V.; Adam, V.; Niviere, V. Detoxification of superoxide without production of H2O2: antioxidant activity of superoxide reductase complexed with ferrocyanide (2006), Proc. Natl. Acad. Sci. USA, 103, 14750-14755.
[Kovacs 2007] Kovacs, J.A.; Brines, L.M. Understanding how the thiolate sulfur contributes to the function of the non-heme iron enzyme superoxide reductase (2007), Acc. Chem. Res., 40, 501-509.
[Huang 2007] Huang, V.W.; Emerson, J.P.; Kurtz, D.M. Reaction of Desulfovibrio vulgaris two-iron superoxide reductase with superoxide: insights from stopped-flow spectrophotometry (2007), Biochemistry, 46, 11342-11351.
[Pereira 2007] Pereira, A.S.; Tavares, P.; Folgosa, F.; Almeida, R.M.; Moura, I.; Moura, J.J. Superoxide reductases (2007), Eur. J. Inorg. Chem., 2007, 2569-2581.
[Brines 2007] Brines, L.M.; Kovacs, J.A. Understanding the mechanism of superoxide reductase promoted reduction of superoxide (2007), Eur. J. Inorg. Chem., 2007, 29-38.
[Riebe 2007] Riebe, O.; Fischer, R.J.; Bahl, H. Desulfoferrodoxin of Clostridium acetobutylicum functions as a superoxide reductase (2007), FEBS Lett., 581, 5605-5610.
[Dey 2007] Dey, A.; Jenney, F.E.; Adams, M.W.; Johnson, M.K.; Hodgson, K.O.; Hedman, B.; Solomon, E.I. Sulfur K-edge X-ray absorption spectroscopy and density functional theory calculations on superoxide reductase: role of the axial thiolate in reactivity (2007), J. Am. Chem. Soc., 129, 12418-12431.
[Mathe 2007] Mathe, C.; Weill, C.O.; Mattioli, T.A.; Berthomieu, C.; Houee-Levin, C.; Tremey, E.; Niviere, V. Assessing the role of the active-site cysteine ligand in the superoxide reductase from Desulfoarculus baarsii (2007), J. Biol. Chem., 282, 22207-22216.
[Rodrigues 2008] Rodrigues, J.V.; Victor, B.L.; Huber, H.; Saraiva, L.M.; Soares, C.M.; Cabelli, D.E.; Teixeira, M. Superoxide reduction by Nanoarchaeum equitans neelaredoxin, an enzyme lacking the highly conserved glutamate iron ligand (2008), J. Biol. Inorg. Chem., 13, 219-228.
[Pinho 2010] Pinho, F.G.; Romao, C.V.; Pinto, A.F.; Saraiva, L.M.; Huber, H.; Matias, P.M.; Teixeira, M.; Bandeiras, T.M. Cloning, purification, crystallization and X-ray crystallographic analysis of Ignicoccus hospitalis neelaredoxin (2010), Acta Crystallogr. Sect. F, 66, 605-607.
[Pinto 2010] Pinto, A.; Rodrigues, J.; Teixeira, M. Reductive elimination of superoxide: Structure and mechanism of superoxide reductases (2010), Biochim. Biophys. Acta, 1804, 285-297.
[Bonnot 2010] Bonnot, F.; Houee-Levin, C.; Favaudon, V.; Niviere, V. Photochemical processes observed during the reaction of superoxide reductase from Desulfoarculus baarsii with superoxide. Re-evaluation of the reaction mechanism (2010), Biochim. Biophys. Acta, 1804, 762-767.
[Bonnot 2011] Bonnot, F.; Duval, S.; Lombard, M.; Valton, J.; Houee-Levin, C.; Niviere, V. Intermolecular electron transfer in two-iron superoxide reductase: a putative role for the desulforedoxin center as an electron donor to the iron active site (2011), J. Biol. Inorg. Chem., 16, 889-898.
[Clay 2002b] Clay, M.D.; Jenney, F.E.; Noh, H.J.; Hagedoorn, P.L.; Adams, M.W.; Johnson, M.K. Resonance Raman characterization of the mononuclear iron active-site vibrations and putative electron transport pathways in Pyrococcus furiosus superoxide reductase (2002), Biochemistry, 41, 9833-9841.
[Folgosa 2011] Folgosa, F.; Cordas, C.M.; Santos, J.A.; Pereira, A.S.; Moura, J.J.; Tavares, P.; Moura, I. New spectroscopic and electrochemical insights on a class I superoxide reductase: evidence for an intramolecular electron-transfer pathway (2011), Biochem. J., 438, 485-494.
[Caranto 2012] Caranto, J.D.; Gebhardt, L.L.; MacGowan, C.E.; Limberger, R.J.; Kurtz, D.M. Treponema denticola superoxide reductase: in vivo role, in vitro reactivities, and a novel [Fe(Cys)(4)] site (2012), Biochemistry, 51, 5601-5610.
[Almeida 2013] Almeida, R.M.; Turano, P.; Moura, I.; Moura, J.J.; Pauleta, S.R. Superoxide reductase: different interaction modes with its two redox partners (2013), ChemBioChem, 14, 1858-1866.
[Krätzer 2011] Krätzer, C.; Welte, C.; Dörner, K.; Friedrich, T.; Deppenmeier, U. Methanoferrodoxin represents a new class of superoxide reductase containing an iron-sulfur cluster (2011), FEBS J., 278, 442-451.
[Testa 2011] Testa, F.; Mastronicola, D.; Cabelli, D.E.; Bordi, E.; Pucillo, L.P.; Sarti, P.; Saraiva, L.M.; Giuffre, A.; Teixeira, M. The superoxide reductase from the early diverging eukaryote Giardia intestinalis (2011), Free Radic. Biol. Med., 51, 1567-1574.
[Pinto 2015] Pinto, A.F.; Romao, C.V.; Pinto, L.C.; Huber, H.; Saraiva, L.M.; Todorovic, S.; Cabelli, D.; Teixeira, M. Superoxide reduction by a superoxide reductase lacking the highly conserved lysine residue (2015), J. Biol. Inorg. Chem., 20, 155-164.
[Horch 2014a] Horch, M.; Pinto, A.F.; Utesch, T.; Mroginski, M.A.; Romao CV, Teixeira M, Hildebrandt P, Zebger I. Reductive activation and structural rearrangement in superoxide reductase: a combined infrared spectroscopic and computational study (2014), Phys. Chem. Chem. Phys., 16, 14220-14230.
[Sousa 2015] Sousa, C.M.; Carpentier, P.; Matias, P.M.; Testa, F.; Pinho, F.; Sarti, P.; Giuffre, A.; Bandeiras, T.M.; Romao, C.V. Superoxide reductase from Giardia intestinalis structural characterization of the first SOR from a eukaryotic organism shows an iron centre that is highly sensitive to photoreduction (2015), Acta Crystallogr. Sect. D, 71, 2236-2247 .
[Bonnot 2014] Bonnot, F.; Tremey, E.; von Stetten, D.; Rat, S.; Duval, S.; Carpentier, P.; Clemancey, M.; Desbois, A.; Niviere, V. Formation of high-valent iron-oxo species in superoxide reductase characterization by resonance Raman spectroscopy (2014), Angew. Chem. Int. Ed. Engl., 53, 5926-5930 .
[Sheng 2014] Sheng, Y.; Abreu, I.; Cabelli, D.; Maroney, M.; Miller, A.; Teixeira, M.; Valentine, J. Superoxide dismutases and superoxide reductases (2014), Chem. Rev., 114, 3854-3918 .
[Adams 2001] Adams, M.; Holden, J.; Menon, A.; Schut, G.; Grunden, A.; Hou, C.; Hutchins, A.; Jenney F.E., J.; Kim, C.; Ma, K.; Pan, G.; Roy, R.; Sapra, R.; Story, S.; Verhagen, M. Key role for sulfur in peptide metabolism and in regulation of three hydrogenases in the hyperthermophilic archaeon Pyrococcus furiosus (2001), J. Bacteriol., 183, 716-724 .
[Horch 2014b] Horch, M.; Pinto, A.; Mroginski, M.; Teixeira, M.; Hildebrandt, P.; Zebger, I. Metal-induced histidine deprotonation in biocatalysis? Experimental and theoretical insights into superoxide reductase (2014), RSC Adv., 4, 54091-54095 .